Glycan: GD1a-de-N-Ac
KEGG glycan G04637
Also called: (Gal)2 (GalNAc)1 (Glc)1 (Neu)1 (Neu5Ac)1 (Cer)1

Properties
  Mass: 1230.1 (Cer)
  Composition: (Gal)2 (GalNAc)1 (Glc)1 (Neu)1 (Neu5Ac)1 (Cer)1

Cross-references
  CCSD
  GlyTouCan: G39783SA
  JCGGDB: JCGG-STR030258
